Ankrah2021 - Genome scale metabolic model of Drosophila gut microbe Acetobacter fabarum (BioModels MODEL2002040002): Pyrimidine metabolism (CMP phosphorylation)
Organism: Acetobacter fabarum
2 reactions and 2 genes.

1. Cytidylate kinase (CMP) (CYTK1), EC 2.7.4.14
   ATP + CMP <=> ADP + CDP  (cytoplasm)
   Genes: HK20_07055

2. Nucleoside-diphosphate kinase (ATP:CDP) (NDPK3), EC 2.7.4.6
   ATP + CDP <=> ADP + CTP  (cytoplasm)
   Genes: HK20_12665

Genes: HK20_07055, HK20_12665